Pathway figure: Novel Gamma-sarcoglycan interactors in murine muscle membranes
Paper: Novel γ-sarcoglycan interactors in murine muscle membranes. Tara C. Smith, et al. Skelet Muscle. 2022;12:2. PMC8783446, F10
Candidate Homo sapiens genes, from OCR of the figure and alias matching: TMEM50A, C12orf57, TMEM50B, EPB41L4A, SGCZ, TACC2, ESR2, RNPEP, TRIM25, UTRN, DMD, PAICS, TNS2, NACA, SGCD, SGCE, SPN, NUCLEOLIN, DAG1, ABHD4, PPP1CB, SGCG, FLNC, TP53, SVIL, ERBB2, SPATA12, EPS15, PURA, MAPT, PRDX3, BRAF

Caption: Pathway analysis suggests cross-talk between interconnected survival signaling pathways and sarcolemmal sarcoglycans, dystrophin, and archvillin. The gene names of proteins co-immunoprecipitating with or binding to Sgcg as shown here were arranged in the default Organic View using IPA software. Eleven of 13 Top Candidate Sgcg interactors, as well as 3 of 5 Other Candidate interactors (Fig. ), were assigned to either the TP53/ESR2/TRIM25-associated signaling network or to the sarcoglycan, dystrophin, dystroglycan-associated sarcolemmal network. Colors highlight SGCG (magenta), SVIL (yellow), NKCC1/SLC12A2 (green), additional Top Candidate Interactors (blue) and Other Candidate Interactors (gray). Additional genes (white) and direct (solid lines) and indirect (dashed lines) interactions were added by the IPA software. Interactions involving the B-Raf, MEK1/2, and ERK1/2 signaling cascade (orange) with β-dystroglycan/DAG [] and SVIL [] were added manually
